ATF1: innate immunity interactions
Curated in InnateDB. Organism: Homo sapiens.

ATF1 interacts with CXCR4 (physical association). chromatin immunoprecipitation assay, epithelial cell, breast adenocarcinoma cell line, PMID 17130833
ATF1 interacts with IFNG (physical association). electrophoretic mobility supershift assay, peripheral blood mononuclear cell, PMID 18641343
ATF1 interacts with KIR2DL4 (physical association; KIR2DL4 dna). electrophoretic mobility supershift assay, natural killer cell, acute lymphoblastic leukemia cell line, PMID 22467658
ATF1 interacts with YWHAZ (physical association). electrophoretic mobility supershift assay, PMID 24690670; pull down, PMID 24690670; chromatin immunoprecipitation assay, epithelial cell, uterine cervix, PMID 24690670
Complex of 3 interactors (physical association; KIR3DL1 dna). unspecified method, PMID 16818466; electrophoretic mobility supershift assay, natural killer cell, acute lymphoblastic leukemia cell line, PMID 16818466
Complex of 3 interactors (transcriptional regulation; CIITA dna). electrophoretic mobility supershift assay, lymphocyte, Burkitt lymphoma cell line, PMID 12391222
Complex of 4 interactors (physical association; IL2 dna). electrophoretic mobility supershift assay, T cell, T-lymphocyte cell line, PMID 9417115
FOS interacts with ATF1 (physical association; FOS dna). chromatin immunoprecipitation assays, peripheral blood mononuclear cell, PMID 18641343